Glycolates
Rattus norvegicus, Comparative Toxicogenomics Database, MeSH D006016

Interactions in context:
- Glycolates analog binds to and results in decreased activity of GSTA1 protein (PMID 6686184)
- Glycolates analog binds to and results in increased activity of GSTA3 protein (PMID 6686184)
- Glycolates analog binds to and results in decreased activity of GSTM1 protein (PMID 6686184)
- Glycolates analog binds to and results in decreased activity of GSTT1 protein (PMID 6686184)
- Glycolates analog binds to and results in decreased activity of GSTT2 protein (PMID 6686184)
